BRIP1 (BRCA1 interacting protein C-terminal helicase 1)
Signalling relations curated in SPIKE. Organism: Homo sapiens.

- Member of: BRCA1-BARD1-BACH1 (complex)
- Upstream: IRF1 activates (+) BRIP1 by transcription regulation [Frontini 2009, PMID 19129219]
- Upstream: TOPBP1 activates (+) BRIP1 by physical interaction [Gong 2010, PMID 20159562]
- Upstream: RPA1 activates (+) BRIP1 by physical interaction [Suhasini 2009, PMID 19419957] [Gupta 2007, PMID 17596542]
- Downstream: BRIP1 activates (+) TOPBP1 by physical interaction [Gong 2010, PMID 20159562]
- Interacts with: MLH1 (IP) [PMID 17581638, 19022408]; CDK5R1 (Y2H) [PMID 18624398]; BRCA1 (IP) [PMID 14576432, 16713569, 18369654]; TOPBP1 (IP) [PMID 20159562]; RPA1 (IP) [PMID 17596542]